Pathway figure: Regenerating protein 3A: a crucial molecular with dual roles in cancer
Paper: The regenerating protein 3A: a crucial molecular with dual roles in cancer. Liying Wang, et al. Mol Biol Rep. 2022;49(2):1491-1500. PMC8825409, F3
Candidate Mus musculus genes, from OCR of the figure and alias matching: Stat3, Reg3a, Jak2

Caption: Roles of REG3A in cancer. REG3A has dual roles in cancer research, which is unlike in non-cancer cells. For one side, REG3A was high expressed in many cancer tissues and cell lines and promoted cancer cell proliferation, migration and invasion through activating JAK/STAT3, AKT or ERK signaling pathways. The overexpressed REG3A could be regulated by LncRNA, inflammatory environment, or Wnt pathway. For another, REG3A had low levels in part of tumor tissues. And this expression suppression may be related to DNA methylation. Cells showed growth inhibition, cell cycle arrested and enhanced chemosensitivity and radiosensitivity when REG3A was overexpression. Therefore, REG3A acted as a tumorigenesis or anti-tumor factor in different tumors
